(GlcN)1(Ino(acyl)-P)1(Man)4(EtN)1(P)1 (cpd21595) in ModelSEED biochemistry

KEGG G00140

Formed in:
- Dolichyl phosphate D-mannose + (GlcN)1(Ino(acyl)-P)1(Man)3(EtN)1(P)1 <=> Dolichyl phosphate + (GlcN)1(Ino(acyl)-P)1(Man)4(EtN)1(P)1 (rxn39789)
Consumed in:
- Phosphatidylethanolamine + (GlcN)1(Ino(acyl)-P)1(Man)4(EtN)1(P)1 <=> 1,2-Diacyl-sn-glycerol + (GlcN)1(Ino(acyl)-P)1(Man)4(EtN)2(P)2 (rxn39532)